Organism: Homo sapiens
Source: CollecTRI2
Regulator class: candidate transcription cofactor
Content: signed links from curated resources and from text mining of abstracts (ExTRI2); counts in brackets are statements of an increase or a decrease

Activated targets (1):
- E2F1 (E2F transcription factor 1): ExTRI2; PMID 28612512

Repressed targets (3):
- WLS (Wnt ligand secretion mediator): ExTRI2; PMID 27362799
- FGF9 (fibroblast growth factor 9): ExTRI2; PMID 36358989
- SMC5 (structural maintenance of chromosomes 5): ExTRI2; PMID 30281394

Targets with no sign in the literature, given a positive sign by the database's default rules (4):
- TDRD1 (tudor domain containing 1): ExTRI2; PMID 17038506
- BRD2 (bromodomain containing 2): ExTRI2; PMID 19333380
- AVEN (apoptosis and caspase activation inhibitor): ExTRI2; PMID 12971998
- NR6A1 (nuclear receptor subfamily 6 group A member 1): ExTRI2; PMID 19333380

Regulator: DDX4 (DEAD-box helicase 4)
